Reaction: CDP-1,2-diacyl-sn-glycerol(18:2(9Z,12Z)/16:1(9Z)) + myo-inositol = Phosphatidylinositol(18:2(9Z,12Z)/16:1(9Z)) + CMP
Not balanced or not checked.
Compounds:
- CDP-1,2-diacyl-sn-glycerol(18:2(9Z,12Z)/16:1(9Z)) (MNXM1092664; biggM:cdp12dgr182n61619Z)
- myo-inositol (MNXM1105941; chebi:17268), C6H12O6, charge 0, SMILES O[C@H]1[C@H](O)[C@@H](O)[C@H](O)[C@@H](O)[C@H]1O
- Phosphatidylinositol(18:2(9Z,12Z)/16:1(9Z)) (MNXM1093618; biggM:pail182n61619Z)
- CMP (MNXM1103302; chebi:60377), C9H12N3O8P, charge -2, SMILES NC1=NC(=O)N([C@@H]2O[C@H](COP(=O)([O-])[O-])[C@@H](O)[C@H]2O)C=C1

The same reaction in each source database:
- BiGG: CMP C9H12N3O8P + H+ + Phosphatidylinositol(18:2(9Z,12Z)/16:1(9Z)) = Myo-Inositol + CDP-1,2-diacyl-sn-glycerol(18:2(9Z,12Z)/16:1(9Z))

Names: CDP-diacylglycerol: myo-inositol 3-phosphatidyl transferase (18:2(9Z,12Z)/16:1(9Z))

Source identifiers: BiGG CDIPT_LNA_HDE_c
MetaNetX MNXR155085
